Organism: Homo sapiens

Regulation collected from pathway and interaction resources:
- RABEP1 (Rab GTPase-binding effector protein 1) activates (majority of sources) or inhibits [this gene product] [BioGRID, HINT, HPRD, Lit-BM-17, SIGNOR, SPIKE, Wang; PMID 8521472, 9045618, 10720461, 11718716, 15378032, 26430212, 9524117, 15328530, 11452015, 17145710]
- RABGEF1 (Rab5 GDP/GTP exchange factor) activates [this gene product] [BioGRID, HINT, KEGG, SIGNOR; PMID 19759177, 10720461, 24957337, 11452015, 27411398]
- RIN1 (Ras and Rab interactor 1) activates [this gene product] [BioGRID, HINT, HPRD, KEGG, Lit-BM-17, NetPath, SPIKE, Wang; PMID 11703925, 17403676, 19723633, 16189514]
- SUN2 (SUN domain-containing protein 2) activates [this gene product] [HINT, IntAct, Lit-BM-17, SIGNOR; PMID 26496610, 33961781, 21988832, 10818110]
- PRKCE (Protein kinase C epsilon type) acts on [this gene product] [PhosphoSite, REACH, Sparser, iPTMnet; PMID 24872409, 27108380, 31781123]
- RABGGTA (Geranylgeranyl transferase type-2 subunit alpha) activates [this gene product] [HINT, SIGNOR; PMID 29568061, 33961781, 18532927]
- RABGGTB (Geranylgeranyl transferase type-2 subunit beta) activates [this gene product] [HPRD, SIGNOR; PMID 7991565, 18532927]
- RIN2 (Ras and Rab interactor 2) activates [this gene product] [HINT, HPRD, Wang; PMID 11733506, 12972505]
- ALS2 (Alsin) activates [this gene product] [KEGG, SIGNOR; PMID 30485418]
- LYST (Lysosomal-trafficking regulator) inhibits [this gene product] [SIGNOR; PMID 33725482]
- MAPK3 (Mitogen-activated protein kinase 3) acts on [this gene product] [PhosphoSite, iPTMnet; PMID 10403367]
- USP6NL (USP6 N-terminal-like protein) inhibits [this gene product] [Cui2007, HPRD, NetPath, Wang; PMID 11099046]
- Signalling regulators without a cited paper, each activates [this gene product]: GAPVD1, PDGFB, PDGFRB, SRC [Wang]; RABEP1+RABGEF1 [KEGG-MEDICUS]; TERF2IP [KEGG]
- FOXP3 (Forkhead box protein P3) regulates transcription of [this gene product] [HTRIdb; PMID 20554955]
- hsa-miR-101* targets the mRNA of [this gene product] [miRDeathDB, ncRDeathDB; PMID 21915098, 23483142, 25606826]
- hsa-miR-101-3p targets the mRNA of [this gene product] [miRDeathDB, miRTarBase, ncRDeathDB; PMID 21915098, 23483142, 25606826]
- hsa-miR-130a targets the mRNA of [this gene product] [miRTarBase; PMID 25755726]
- hsa-miR-451a targets the mRNA of [this gene product] [miRTarBase; PMID 24574214]
- Phosphorylation at Thr7 by PRKCE [PhosphoSite, REACH, Sparser; PMID 24872409, 27108380, 31781123]
- Phosphorylation at Ser123 by MAPK3 [PhosphoSite]
- Binding partners, no direction known: AGTR1 [BioGRID, HPRD, SPIKE; PMID 11682489, 20943774, 16189514]; ANKFY1 [DIP, HINT; PMID 15328530, 24102721]; APPL1 [Cui2007, HINT, HPRD, HuRI, IntAct, Lit-BM-17, SPIKE, Wang; PMID 15016378, 17581628, 18034774, 32296183, 16622416]; APPL2 [CancerCellMap, Cui2007, HINT, HPRD, Wang; PMID 15016378, 18034774]; CHML [HINT, HPRD; PMID 29568061, 33961781, 8294464, 9730828]; GDI2 [HINT, HPRD, SPIKE; PMID 10512627, 33961781, 35271311, 16189514]; RAB37 [HPRD, SPIKE; PMID 10722846, 16189514]; [this gene product] [HINT, HPRD, NetPath; PMID 15378032, 15782196, 20534488, 19723633]; RAB5C [HINT, IntAct, SPIKE; PMID 17353931, 26496610, 33961781, 17145710]; RABAC1 [HINT, HPRD, SPIKE; PMID 10329441, 11785952, 16189514]; RBSN [HINT, HPRD, Lit-BM-17, Wang; PMID 11062261, 16034420, 20534488, 15328530]; SDCBP [HPRD, Lit-BM-17; PMID 15014045]; STX4 [HPRD, SPIKE; PMID 11884531, 16189514]

Intercellular roles and location: intracellular, plasma membrane
SIGNOR pathways: Macropinocytosis 
NetPath pathways: Epidermal growth factor receptor (EGFR)

Target: RAB5A
Identifier: P20339
Protein name: Ras-related protein Rab-5A